A compound

Properties:
* Formula: C10H14N4O4S2R4

Reactions:
* dATP + Thioredoxin disulfide + H2O <=> ATP + this compound (R02014, EC 1.17.4.2)
* this compound + NADP+ <=> Thioredoxin disulfide + NADPH + H+ (R02016, EC 1.8.1.9)
* dADP + Thioredoxin disulfide + H2O <=> this compound + ADP (R02017, EC 1.17.4.1)
* dUDP + Thioredoxin disulfide + H2O <=> this compound + UDP (R02018, EC 1.17.4.1)
* dGDP + Thioredoxin disulfide + H2O <=> GDP + this compound (R02019, EC 1.17.4.1)
* dGTP + Thioredoxin disulfide + H2O <=> GTP + this compound (R02020, EC 1.17.4.2)
* this compound + 3'-Phosphoadenylyl sulfate <=> Thioredoxin disulfide + Sulfite + Adenosine 3',5'-bisphosphate (R02021, EC 1.8.4.8)
* dCTP + Thioredoxin disulfide + H2O <=> CTP + this compound (R02022, EC 1.17.4.2)
* dUTP + Thioredoxin disulfide + H2O <=> UTP + this compound (R02023, EC 1.17.4.2)
* dCDP + Thioredoxin disulfide + H2O <=> this compound + CDP (R02024, EC 1.17.4.1)
* L-Methionine + Thioredoxin disulfide + H2O <=> L-Methionine S-oxide + this compound (R02025, EC 1.8.4.13, 1.8.4.14)
* O-Acetyl-L-homoserine + Thiosulfate + this compound + H+ <=> L-Homocysteine + Sulfite + Thioredoxin disulfide + Acetate (R02026)
* Mercaptopyruvate + this compound <=> Hydrogen sulfide + Pyruvate + Thioredoxin disulfide (R03105, EC 2.8.1.2)
* Peptide-L-methionine + Thioredoxin disulfide + H2O <=> Peptide-L-methionine (S)-S-oxide + this compound (R04120, EC 1.8.4.11)
* 2'-Deoxyribonucleoside diphosphate + Thioredoxin disulfide + H2O <=> Ribonucleoside diphosphate + this compound (R04294, EC 1.17.4.1)
* Deoxynucleoside triphosphate + Thioredoxin disulfide + H2O <=> Ribonucleoside triphosphate + this compound (R04315, EC 1.17.4.2)
* O-Acetyl-L-serine + Thiosulfate + this compound + H+ <=> L-Cysteine + Sulfite + Thioredoxin disulfide + Acetate (R04859, EC 2.5.1.47, 2.5.1.49)
* AMP + Sulfite + Thioredoxin disulfide <=> Adenylyl sulfate + this compound (R07176, EC 1.8.4.10)
* Acetyl phosphate + Ammonia + Thioredoxin disulfide + H2O <=> Glycine + Orthophosphate + this compound (R07226, EC 1.21.4.2)
* Acetyl phosphate + Methylamine + Thioredoxin disulfide + H2O <=> Sarcosine + Orthophosphate + this compound (R07227, EC 1.21.4.3)
* Acetyl phosphate + Trimethylamine + Thioredoxin disulfide + H2O <=> Betaine + Orthophosphate + this compound (R07228, EC 1.21.4.4)
* L-Methionine + Thioredoxin disulfide + H2O <=> L-Methionine (S)-S-oxide + this compound (R07606, EC 1.8.4.11, 1.8.4.13)
* Peptide-L-methionine + Thioredoxin disulfide + H2O <=> Peptide-L-methionine (R)-S-oxide + this compound (R07607, EC 1.8.4.12)
* L-Methionine + Thioredoxin disulfide + H2O <=> L-Methionine (R)-S-oxide + this compound (R07608, EC 1.8.4.14)
* 2 Reduced ferredoxin + Thioredoxin disulfide + 2 H+ <=> 2 Oxidized ferredoxin + this compound (R09502, EC 1.8.7.2)
* this compound + Prostaglandin H2 <=> Thioredoxin disulfide + Prostaglandin F2alpha (R09506, EC 1.11.1.20)
* Arsenate ion + this compound <=> Arsenite + Thioredoxin disulfide + H2O (R10927, EC 1.20.4.4)
* 5-Fluorodeoxyuridine diphosphate + Thioredoxin disulfide + H2O <=> 5-Fluorouridine diphosphate + this compound (R11893, EC 1.17.4.1)
* this compound + ROOH <=> Thioredoxin disulfide + H2O + ROH (R12570, EC 1.11.1.24)
* [Protein]-S-sulfanyl-L-cysteine + this compound <=> Hydrogen sulfide + [Protein]-L-cysteine + Thioredoxin disulfide (R12690, EC 2.8.1.2)
* S-Adenosyl-L-methionine + Arsenic triglutathione + this compound + 2 H2O <=> S-Adenosyl-L-homocysteine + Methanearsonous acid + 3 Glutathione + Thioredoxin disulfide (R12917, EC 2.1.1.137)
* 2 S-Adenosyl-L-methionine + Arsenic triglutathione + 2 this compound + H2O <=> 2 S-Adenosyl-L-homocysteine + Dimethylarsinous acid + 3 Glutathione + 2 Thioredoxin disulfide (R12918, EC 2.1.1.137)
* 3 S-Adenosyl-L-methionine + Arsenic triglutathione + 3 this compound <=> 3 S-Adenosyl-L-homocysteine + Trimethylarsane + 3 Glutathione + 3 Thioredoxin disulfide (R12919, EC 2.1.1.137)
* this compound + Coenzyme F420 <=> Thioredoxin disulfide + Reduced coenzyme F420 (R13529, EC 1.8.98.8)

Name of this compound: Thioredoxin
KEGG compound C00342
Also called: Reduced thioredoxin

Comment:
* Generic compound in reaction hierarchy
* Thioredoxin motif (CXXC)

Cross-references:
* CAS: 52500-60-4
* PubChem: 3635
